# funoran endo-alpha-hydrolase
EC 3.2.1.228
Class: Hydrolases > Glycosylases > Glycosidases, i.e. enzymes that hydrolyse O- and S-glycosyl compounds
Systematic name: funoran endo alpha-(1,3)-glycanohydrolase
Also called: alpha-funoranase

Reaction:
  Endohydrolysis of alpha-(1->3)-linkages between 3,6-anhydro-alpha-L-galactopyranose and beta-D-galactopyranose-6-sulfate units in funoran

Comment:
  The enzyme is an endo hydrolase that hydrolyses the alpha-(1->3) bond in funoran, a polysaccharide produced by red algae of the genus Gloiopeltis. The cleavage point is different from funoran endo-beta-hydrolase (EC 3.2.1.222). The enzyme from the marine bacterium Aquimarina sp. AD1 also cleaves the alpha-(1->3) glycosidic bond between 3,6-anhydro-alpha-L-galactopyranose and beta-D-galactopyranose of agarose (cf. EC 3.2.1.158, alpha-agarase). The anomeric configuration of the product (configuration retaining or inverting) has not yet been determined.

Orthologs:
  funoran endo-alpha-hydrolase (K27983)

History:
  EC 3.2.1.228 created 2024

References:
  Zhang Y et al. The alpha-linkage in funoran and agarose could be hydrolyzed by a GH96 family enzyme: Discovery of the alpha-funoranase. Carbohydr Polym 338:122201 (2024) PMID:38763726
